EC 1.14.14.121: protopanaxadiol 6-hydroxylase (BRENDA)
Reaction: protopanaxadiol + [reduced NADPH-hemoprotein reductase] + O2 = protopanaxatriol + [oxidized NADPH-hemoprotein reductase] + H2O
Class: Oxidoreductases > Acting on paired donors, with incorporation or reduction of molecular oxygen > With reduced flavin or flavoprotein as one donor, and incorporation of one atom of oxygen into the other donor
Synonyms: CYP6H, CYP716A53v2, EC 1.14.13.184, P6H, PPTS, protopanaxatriol synthase
BRENDA pathways: ginsenoside metabolism
MetaCyc pathways: ginsenosides biosynthesis

Protein:
- Panax notoginseng [Yue 2008]
- CYP6H (L7TF20); Panax quinquefolius [Wang 2014]
- CYP716A52v2 (I7C6E8); Panax ginseng [Han 2012]
- CYP716A53v2 (I7CT85); Panax ginseng [Dai 2014, Park 2016]

Natural substrates and products:
- very low activity with NADH; Panax notoginseng [Yue 2008]
- protopanaxadiol + [reduced NADPH-hemoprotein reductase] + O2 -> protopanaxatriol + [oxidized NADPH-hemoprotein reductase] + H2O; Panax notoginseng, Panax ginseng, Panax quinquefolius [Yue 2008, Dai 2014, Wang 2014, Park 2016]
- protopanaxadiol + [reduced NADPH-hemoprotein reductase] + O2 => protopanaxatriol + [oxidized NADPH-hemoprotein reductase] + H2O; Panax ginseng [Han 2012]

Cofactors:
- cytochrome P450; Panax notoginseng, Panax quinquefolius, Panax ginseng [Yue 2008, Wang 2014, Park 2016]
- NADPH-hemoprotein reductase (A flavoprotein containing both FMN and FAD. This enzyme catalyses the transfer of electrons from NADPH, an obligatory two-electron donor, to microsomal P-450 monooxygenases, EC 1.14.14._); Panax quinquefolius, Panax ginseng [Wang 2014, Park 2016]

Activators (+):
- Phenobarbital (maximal activity with addition of 0.5 mM phenobarbital); Panax notoginseng [Yue 2008]

Inhibitors (-):
- activity is not affected by dimethylsulfoxide at 0.1% (v/v); Panax notoginseng [Yue 2008]
- Ancymidol (53.1% residual activity at 0.1 mM); Panax notoginseng [Yue 2008]
- carbon monoxide (an atmosphere of 100% CO completely inhibits enzyme activity in dark. Inhibition by carbon monoxide is partially reversible upon illumination with blue light); Panax notoginseng [Yue 2008]
- cytochrome c (32.9% residual activity at 0.1 mM); Panax notoginseng [Yue 2008]
- miconazole (25.7% residual activity at 0.1 mM); Panax notoginseng [Yue 2008]

KM:
- 0.034 mM for protopanaxadiol (in 100 mM phosphate buffer (pH 7.6), at 30°C); Panax notoginseng [Yue 2008]

Function:
- metabolism (protopanaxadiol 6-hydroxylase converts protopanaxadiol into protopanaxatriol in Panax quinquefolius ginsenoside biosynthesis, pathway overview); Panax quinquefolius [Wang 2014]
- metabolism (protopanaxadiol 6-hydroxylase is a key enzyme in regulating Rg-group ginsenoside biosynthesis in Panax notoginseng cells); Panax notoginseng [Yue 2008]
- metabolism (protopanaxadiol 6-hydroxylase produces protopanaxatriol from protopanaxadiol, which is an important step in the formation of dammarane-type triterpene aglycones in ginseng saponin biosynthesis); Panax ginseng [Han 2012]
- metabolism (two cytochrome P450 (CYP) genes, CYP716A47 and CYP716A53v2, are critical for the production of protopanaxadiol and protopanaxatriol aglycones, respectively. CYP716A53v2 is a protopanaxadiol 6-hydroxylase that catalyzes protopanaxatriol production from protopanaxadiol in Panax ginseng, biosynthetic pathway for ginsenosides in Panax ginseng, overview); Panax ginseng [Park 2016]
- physiological function (protopanaxatriol synthase, which is considered cytochrome P450 (CYP450) in ginsenoside biosynthesis pathway can convert protopanaxadiol into protopanaxatriol); Panax quinquefolius [Wang 2014]

Expression:
- the enzyme is not affected by methyl jasmonate treatment; Panax ginseng [Han 2012]
- the gene CYP6H shows no obvious transcription change in methyl jasmonate (MeJA)-induced hairy roots; Panax quinquefolius [Wang 2014]

Source tissue:
- flower bud; Panax ginseng [Han 2012]
- hairy root; Panax quinquefolius [Wang 2014]
- leaf; Panax ginseng [Han 2012]
- petiole; Panax ginseng [Han 2012]
- rhizome (highest expression); Panax ginseng [Han 2012]
- root; Panax ginseng, Panax quinquefolius [Han 2012, Wang 2014, Park 2016]
- sympodium; Panax ginseng [Han 2012]

Variants:
- construction of transgenic Panax ginseng lines overexpressing CYP716A53v2 gene or silencing CYP716A53v2 gene via RNA interference (RNAi), analyis changes in ginsenoside profiles, overview. Production of protopanaxadiol- and protopanaxatriol-group ginsenosides can be altered by changing the expression of CYP716A53v2 in transgenic Panax ginseng. Changing the expression of CYP716A53v2 affects the downstream genes (glycosyltransferases); Panax ginseng [Park 2016]
- enzyme silencing by expression of RNAi in hairy roots of Panax quinquefolius; Panax quinquefolius [Wang 2014]

Subunits:
- x * 55300, calculated from amino acid sequence; Panax ginseng [Han 2012]

Molecular weight:
- 55300 Da (x * 55300, calculated from amino acid sequence); Panax ginseng [Han 2012]

pH optimum:
- 7.6; Panax notoginseng [Yue 2008]

Cloning:
- expressed in Saccharomyces cerevisiae strain GY-1; Panax ginseng [Dai 2014]
- expressed in Saccharomyces cerevisiae WAT21 cells; Panax ginseng [Han 2012]
- gene CYP6H, DNA and amino acid sequence determination and analysis, sequence comparisons and phylogenetic analysis, RT-PCR expression analysis, functional recombinant ectopic expression of gene CYP6H in Saccharomyces cerevisiae results in the production of protopanaxatriol with added exogenous protopanaxadiol, mass spectrometric analysis, recombinant overexpression in Panax quinquefolius hairy roots from pBI121-CYP6H-overexpression plasmid; Panax quinquefolius [Wang 2014]
- gene CYP716A53v2, recombinant overexpression in Panx ginseng roots using the Agrobacterium tumefaciens strain GV3101 transformation method, expression under control of CaMV 35S promoter, subcloning in Escherichia coli strain DH5alpha; Panax ginseng [Park 2016]

Names used:
- CYP6H; Panax quinquefolius [Wang 2014]
- CYP716A53v2; Panax ginseng [Han 2012, Park 2016]
- P6H; Panax notoginseng [Yue 2008]
- PPTS; Panax ginseng [Dai 2014]
- protopanaxatriol synthase; Panax ginseng, Panax quinquefolius [Dai 2014, Wang 2014]

References:
[Yue 2008] Yue, C.J.; Zhou, X.; Zhong, J.J. Protopanaxadiol 6-hydroxylase and its role in regulating the ginsenoside heterogeneity in Panax notoginseng cells (2008), Biotechnol. Bioeng., 100, 933-940.
[Han 2012] Han, J.Y.; Hwang, H.S.; Choi, S.W.; Kim, H.J.; Choi, Y.E. Cytochrome P450 CYP716A53v2 catalyzes the formation of protopanaxatriol from protopanaxadiol during ginsenoside biosynthesis in Panax ginseng (2012), Plant Cell Physiol., 53, 1535-1545.
[Dai 2014] Dai, Z.; Wang, B.; Liu, Y.; Shi, M.; Wang, D.; Zhang, X.; Liu, T.; Huang, L.; Zhang, X. Producing aglycons of ginsenosides in bakers yeast (2014), Sci. Rep., 4, 3698.
[Wang 2014] Wang, L.; Zhao, S.J.; Liang, Y.L.; Sun, Y.; Cao, H.J.; Han, Y. Identification of the protopanaxatriol synthase gene CYP6H for ginsenoside biosynthesis in Panax quinquefolius (2014), Funct. Integr. Genomics, 14, 559-570 .
[Park 2016] Park, S.B.; Chun, J.H.; Ban, Y.W.; Han, J.Y.; Choi, Y.E. Alteration of Panax ginseng saponin composition by overexpression and RNA interference of the protopanaxadiol 6-hydroxylase gene (CYP716A53v2) (2016), J. Ginseng Res., 40, 47-54 .